MNXR130603: 3(or 17)beta-hydroxysteroid dehydrogenase

Reaction: 6-tert-Butyl-2,3-epoxy-5-cyclohexene-1,4-dione (MNXM162809) + NADPH (MNXM738702) = 6-tert-Butyl-2,3-epoxy-4(R)-hydroxy-5-cyclohexene-1-one (MNXM164378) + NADP(+) (MNXM5)
Not balanced or not checked.
Compounds:
- 6-tert-Butyl-2,3-epoxy-5-cyclohexene-1,4-dione (MNXM162809; sabiorkM:26684), C10H12O3, charge 0, SMILES CC(C)(C)C1=CC(=O)C2OC2C1=O
- NADPH (MNXM738702; chebi:57783), C21H26N7O17P3, charge -4, SMILES NC(=O)C1=CN([C@@H]2O[C@H](COP(=O)([O-])OP(=O)([O-])OC[C@H]3O[C@@H](N4C=NC5=C4N=CN=C5N)[C@H](OP(=O)([O-])[O-])[C@@H]3O)[C@@H](O)[C@H]2O)C=CC1
- 6-tert-Butyl-2,3-epoxy-4(R)-hydroxy-5-cyclohexene-1-one (MNXM164378; sabiorkM:26683)
- NADP(+) (MNXM5; chebi:58349), C21H25N7O17P3, charge -3, SMILES NC(=O)C1=CC=C[N+]([C@@H]2O[C@H](COP(=O)([O-])OP(=O)([O-])OC[C@H]3O[C@@H](N4C=NC5=C4N=CN=C5N)[C@H](OP(=O)([O-])[O-])[C@@H]3O)[C@@H](O)[C@H]2O)=C1
EC numbers: 1.1.1.51 (3(or 17)beta-hydroxysteroid dehydrogenase)

The same reaction in each source database:
- SABIO-RK 11568: H+ + NADPH + 6-tert-Butyl-2,3-epoxy-5-cyclohexene-1,4-dione = NADP+ + 6-tert-Butyl-2,3-epoxy-4(R)-hydroxy-5-cyclohexene-1-one
